lysC
Bacillus subtilis 168, DBTBS 4.1

Genes
Genes Synonyms Direction Genome position Function COG ID
lysC aecA - 2909520..2910746 COG0527E

Operon evidence: Genome analysis. Promoter deletions showed that the stemloop in front of lysC may act as a transcriptional antiterminator.
Reference: Chen NY, et al. (1987), Chen NY, et al.: Genetics and biotechnology of Bacilli, vol.2 p.69-74 (1988)

Promoters

Binding factor Regulation Location Absolute position Binding seq.(cis-element) Experimental evidence
SigA Promoter -48:+17 2911061..2911125 GCAAAAATAATGTTGTCCTTTTAAATAAGATCTGATAAAATGTGAACTAATTTCATAGTTAGATC Chen NY, et al. (1987): PE
Chen NY, et al. (1988): Genetics and biotechnology of Bacilli, vol.2 p.69-74: PE

Terminator

Terminator sequence Absolute position Position from stop codon Free energy [kcal/mol] Downstream of
AAAAAGGCGGGACTATGCAGTCACCGCCTTTTTGATTACACTG
     >>>>>>>>>    <<<<<<<<<<
2909484..2909506
14..36
-15.7
lysC
TTAATTGATAAGCAATGAGAGTATTCCTCTCATTGCTTTTTTTATTGTGGA
           >>>>>>>>>>     <<<<<<<<<<
2910816..2910840
-1320..-1296
-16.6
lysC
